MNXR132130: 4-coumarate--CoA ligase

Reaction: P(1),P(4)-bis(5'-adenosyl) tetraphosphate (MNXM1103833) + triphosphate (MNXM332) = adenosine 5'-tetraphosphate (MNXM1906) + ATP (MNXM3)
Mass and charge balanced.
EC numbers: 6.2.1.12 (4-coumarate--CoA ligase)

The same reaction in each source database:
- SABIO-RK 13553: Triphosphate + P1,P4-Bis(5'-adenosyl) tetraphosphate = ATP + Adenosine 5'-tetraphosphate
